Sem-tRNA(Met) (Saccharomyces cerevisiae): relations recorded in KEGG
These relations were computed from reaction records, so a cited paper may support only one of the underlying steps.

Sem-tRNA(Met) is produced from L-selenomethionine; tRNA(Met).